Candidate Homo sapiens genes, from OCR of the figure and alias matching: BOC, PTCH1, SMO, GLI1
Candidate Mus musculus genes, from OCR of the figure and alias matching: Boc, Ptch1, Smo, Gli1

Caption: BOC is a multi-functional regulator of HH signaling. (A) Summary of BOC contributions to HH signaling. Green indicates promotion of HH signaling; red denotes HH pathway antagonism; gray suggests no effect; yellow is unknown. (B) Proposed mechanisms of action for BOC in HH signal transduction. (1) Complex formation with PTCH1: the interaction of PTCH1 and BOC that allows the formation of a receptor complex that alternately activates or inhibits HH pathway activity. (2) Ligand sequestration: BOC binds HH ligands through its extracellular domain and could antagonize HH signaling by sequestering SHH in areas of low SHH concentration. (3) Cytoplasmic domain contributions: the unique cytoplasmic domain of BOC could regulate additional downstream signaling cascades that enable its tissue-specific functions. (4) HH-independent activity: BOC could mediate yet-to-be-identified HH-independent functions that either augment or counter the HH response.
Paper: The hedgehog co-receptor BOC differentially regulates SHH signaling during craniofacial development. Martha L. Echevarría-Andino, et al. Development. 2020 Dec 1;147(23):dev189076. PMC7758635, F7
Pathway figure: Hedgehog co-receptor BOC differentially regulates SHH signaling during craniofacial development
